mir-17
Signalling relations curated in SPIKE. Organism: Homo sapiens.

- Family with members: MIR18A, MIR18B, MIR20B, MIR106A, MIR20A, MIR93, MIR106B, MIR17
- Downstream: mir-17 inhibits (-) STAT3 [Foshay 2009, PMID 19073166]
- Downstream: mir-17 inhibits (-) CDKN1A [Petrocca 2008, PMID 18328430] [Ivanovska 2008, PMID 18212054]
- Downstream: mir-17 inhibits (-) PTPRO [Xu 2008, PMID 18644370]
- Downstream: mir-17 inhibits (-) ARID4B [Landais 2007, PMID 17575136]
- Downstream: mir-17 inhibits (-) MYLIP [Landais 2007, PMID 17575136]